Ubiquinone biosynthesis in Stutzerimonas stutzeri (strain A1501) (Pseudomonas stutzeri)

Class: Cofactor biosynthesis

Member: 3-demethoxyubiquinol 3-hydroxylase, gene coq7 (PST_0750), UniProt A4VHK4, EC 1.14.99.60
  a 5-methoxy-2-methyl-3-(all-trans-polyprenyl)benzene-1,4-diol + AH2 + O2 = a 3-demethylubiquinol + A + H2O [RHEA:50908]
  Cofactors: Fe cation
  Location: Cell membrane; Peripheral membrane protein
  Evidence for the pathway: by sequence model
Member: 4-hydroxybenzoate octaprenyltransferase, gene ubiA (PST_0428), UniProt A4VGN3, EC 2.5.1.39
  all-trans-octaprenyl diphosphate + 4-hydroxybenzoate = 4-hydroxy-3-(all-trans-octaprenyl)benzoate + diphosphate [RHEA:27782]
  Cofactors: Mg(2+)
  Location: Cell inner membrane; Multi-pass membrane protein
  Function: Catalyzes the prenylation of para-hydroxybenzoate (PHB) with an all-trans polyprenyl group. Mediates the second step in the final reaction sequence of ubiquinone-8 (UQ-8) biosynthesis, which is the condensation of the polyisoprenoid side chain with PHB, generating the first membrane-bound Q intermediate 3-octaprenyl-4-hydroxybenzoate.
  Evidence for the pathway: by sequence model
Member: 3-octaprenyl-4-hydroxybenzoate carboxy-lyase, gene ubiD (PST_0544), UniProt A4VGZ9, EC 4.1.1.98
  a 4-hydroxy-3-(all-trans-polyprenyl)benzoate + H(+) = a 2-(all-trans-polyprenyl)phenol + CO2 [RHEA:41680]
  Cofactors: prenylated FMN, Mn(2+)
  Location: Cell membrane; Peripheral membrane protein
  Evidence for the pathway: by sequence model
Member: Ubiquinone/menaquinone biosynthesis C-methyltransferase UbiE, gene ubiE (PST_0340), UniProt A4VGE5, EC 2.1.1.163, 2.1.1.201
  a 2-demethylmenaquinol + S-adenosyl-L-methionine = a menaquinol + S-adenosyl-L-homocysteine + H(+) [RHEA:42640]
  a 2-methoxy-6-(all-trans-polyprenyl)benzene-1,4-diol + S-adenosyl-L-methionine = a 5-methoxy-2-methyl-3-(all-trans-polyprenyl)benzene-1,4-diol + S-adenosyl-L-homocysteine + H(+) [RHEA:28286]
  Evidence for the pathway: by sequence model
Member: Ubiquinone biosynthesis O-methyltransferase, gene ubiG (PST_2323), UniProt A4VLX7, EC 2.1.1.222, 2.1.1.64
  a 3-demethylubiquinol + S-adenosyl-L-methionine = a ubiquinol + S-adenosyl-L-homocysteine + H(+) [RHEA:44380]
  a 3-(all-trans-polyprenyl)benzene-1,2-diol + S-adenosyl-L-methionine = a 2-methoxy-6-(all-trans-polyprenyl)phenol + S-adenosyl-L-homocysteine + H(+) [RHEA:31411]
  Function: O-methyltransferase that catalyzes the 2 O-methylation steps in the ubiquinone biosynthetic pathway.
  Evidence for the pathway: by sequence model
